Relations of Homo sapiens C8orf33 in Comparative Toxicogenomics Database, through Pathway Commons
Gene-to-gene relations here were derived automatically, often by joining two papers through a shared chemical. They need not mean that one gene acts on the other.

C8orf33 has its state changed by OGA.
C8orf33 is affected by FR900359 [PMID 37730182]; caffeine [PMID 35688186]; enzyme inhibitor [PMID 23301498]; ribonucleotide.